# vanillin
Type: natural product

Targets:
1. TAS2R14 [TAS2R14] (agonist; pEC50 3.2; human; PMID 34307435)
2. TAS2R20 [TAS2R20] (agonist; pEC50 3.3; human; PMID 34307435)
3. TAS2R39 [TAS2R39] (agonist; pEC50 3.1; human; PMID 34307435)
4. TRPV3 [Trpv3] (activator, activation; mouse; PMID 16617338)